Increase, Hyperplasia (urothelial) leads to Urothelial Tumor
Key event relationship 2085, AOP-Wiki
Upstream event: Increase, Hyperplasia (urothelial)
Downstream event: Urothelial Tumor

Part of:
- AOP for urothelial carcinogenesis due to chemical cytotoxicity by mitochondrial impairment (AOP 335)